Reaction: S-adenosyl-L-homocysteine = myo-inositol + S-adenosyl-L-methionine
Not balanced or not checked.
Compounds:
- S-adenosyl-L-homocysteine (MNXM1102167; chebi:57856), C14H20N6O5S, charge 0, SMILES NC1=NC=NC2=C1N=CN2[C@@H]1O[C@H](CSCC[C@H]([NH3+])C(=O)[O-])[C@@H](O)[C@H]1O
- myo-inositol (MNXM1105941; chebi:17268), C6H12O6, charge 0, SMILES O[C@H]1[C@H](O)[C@@H](O)[C@H](O)[C@@H](O)[C@H]1O
- S-adenosyl-L-methionine (MNXM1363767; chebi:59789), C15H23N6O5S, charge 1, SMILES C[S+](CC[C@H]([NH3+])C(=O)[O-])C[C@H]1O[C@@H](N2C=NC3=C2N=CN=C3N)[C@H](O)[C@@H]1O

The same reaction in each source database:
- ModelSEED: S-Adenosyl-L-methionine + L-Inositol = S-Adenosyl-homocysteine + H+

Names: S-adenosyl-L-methionine:1D-myo-inositol 4-methyltransferase; inositol 4-methyltransferase; inositol 1-methyltransferase
EC numbers: 2.1.1.129 (inositol 4-methyltransferase); 2.1.1.40 (inositol 1-methyltransferase)
Source identifiers: ModelSEED rxn40954
MetaNetX MNXR183767
